Segment polarity protein dishevelled homolog DVL-1 + Phosphate (DVL1+P) (Segment polarity protein dishevelled homolog DVL-1, DVL1, UniProt O14640)

Organism: Homo sapiens
Cofactors: Phosphate

Function
Participates in Wnt signaling by binding to the cytoplasmic C-terminus of frizzled family members and transducing the Wnt signal to down-stream effectors. Plays a role both in canonical and non-canonical Wnt signaling. Plays a role in the signal transduction pathways mediated by multiple Wnt genes. Required for LEF1 activation upon WNT1 and WNT3A signaling. DVL1 and PAK1 form a ternary complex with MUSK which is important for MUSK-dependent regulation of AChR clustering during the formation of the neuromuscular junction (NMJ).

Reactions it takes part in
[Proto-oncogene Wnt-1:Frizzled receptor complex] + Segment polarity protein dishevelled homolog DVL-1 (DVL1) + p + CSNK1A1+CSNK1D+CSNK2A1 => Segment polarity protein dishevelled homolog DVL-1 + Phosphate (DVL1+P)
Protein naked cuticle homolog 1 (NKD1) => Segment polarity protein dishevelled homolog DVL-1 + Phosphate (DVL1+P)
Segment polarity protein dishevelled homolog DVL-1 + Phosphate (DVL1+P) => PPP2CA